Polypeptide chain elongation in Cronobacter sakazakii (strain ATCC BAA-894) (Enterobacter sakazakii)

Class: Protein biosynthesis

Member: Elongation factor P, gene efp (ESA_00157), UniProt A7MMC3
  Location: Cytoplasm
  Function: Involved in peptide bond synthesis. Alleviates ribosome stalling that occurs when 3 or more consecutive Pro residues or the sequence PPG is present in a protein, possibly by augmenting the peptidyl transferase activity of the ribosome. Modification of Lys-34 is required for alleviation.
  Evidence for the pathway: by sequence model
Member: Elongation factor protein EfpL, gene efpL (ESA_01069), UniProt A7MLL9
  Location: Cytoplasm
  Function: Involved in peptide bond synthesis. Alleviates ribosome stalling at di-proline-containing sequences; in rare cases stalled nascent peptides lacking di-Pro can also be rescued.
  Evidence for the pathway: by sequence model
